cis-methoxy-meroacyl-pks13-ks (cpd28472) in ModelSEED biochemistry

MetaCyc cis-methoxy-meroacyl-pks13-ks

Formed in:
- cis-methoxy-meroacyl-pks13 <=> cis-methoxy-meroacyl-pks13-ks (rxn26694, EC 2.1.1.-)
Consumed in:
- 2-carboxyl-cerotoyl-pks13 + cis-methoxy-meroacyl-pks13-ks <=> CO2 + 3-oxo-C85-cis-methoxy-mycolate-pks13 (rxn26715, EC 2.1.1.-)